MNXR199606: reaction in the MetaNetX namespace

Reaction: S-adenosyl-L-homocysteine + BDGT-2 + H(+) = S-adenosyl-L-methionine + caldarchaeol-2
Mass and charge balanced.
Compounds:
- S-adenosyl-L-homocysteine (MNXM1102167; chebi:57856), C14H20N6O5S, charge 0, SMILES NC1=NC=NC2=C1N=CN2[C@@H]1O[C@H](CSCC[C@H]([NH3+])C(=O)[O-])[C@@H](O)[C@H]1O
- BDGT-2 (MNXM1559622; metacycM:CPD-25333), C87H170O6, charge 0, SMILES CC1CCCC(C)CCCC(C)CCC(C)CCCC(C)C2CCC(CCCC(C)CCOC(C)C(CO)OCCC(C)CCCC(C)CCCC(C)CCCC(C)CCC(C)CCCC(C)C3CCC(CCCC(C)CCOCC(CO)OCCC(C)CCC1)C3)C2
- H(+) (MNXM1; mnx:PROTON), H, charge 1, SMILES [H+]
- S-adenosyl-L-methionine (MNXM1363767; chebi:59789), C15H23N6O5S, charge 1, SMILES C[S+](CC[C@H]([NH3+])C(=O)[O-])C[C@H]1O[C@@H](N2C=NC3=C2N=CN=C3N)[C@H](O)[C@@H]1O
- caldarchaeol-2 (MNXM1559626; metacycM:CPD-25340), C86H168O6, charge 0, SMILES CC1CCCC(C)CCCC(C)CCC(C)CCCC(C)C2CCC(CCCC(C)CCOCC(CO)OCCC(C)CCCC(C)CCCC(C)CCCC(C)CCC(C)CCCC(C)C3CCC(CCCC(C)CCOCC(CO)OCCC(C)CCC1)C3)C2
EC numbers: 2.1.1

The same reaction in each source database:
- MetaCyc RXN-22871: S-adenosyl-L-methionine + caldarchaeol-2 => S-adenosyl-L-homocysteine + BDGT-2 + H+
